Kinetic measurements of one enzymatic reaction
Streptococcus pneumoniae: Glycerol-3-phosphate acyltransferase (acyl-phosphate transferring) (EC 2.3.1.275), plsY (P0A4Q0). Source: Topology and active site of PlsY: the bacterial acylphosphate:glycerol-3-phosphate acyltransferase (PMID 17308305).
  - forward direction; rate law Michaelis-Menten; recombinant; pH 7.4, 37 °C; concentration(Palmitoylphosphate) 0.0002 M, concentration(Glycerol 3-phosphate) 5e-05 to 0.0008 M, Km(Glycerol 3-phosphate) 0.0001 M
  - forward direction; rate law Michaelis-Menten; recombinant; pH 7.4, 37 °C; Km(Palmitoylphosphate) 3e-05 M, concentration(Glycerol 3-phosphate) 0.0002 M, concentration(Palmitoylphosphate) 3.125e-06 to 5e-05 M
  - forward direction; rate law Michaelis-Menten; recombinant; pH 7.4, 37 °C; Km(Glycerol 3-phosphate) 9.2e-05 M, concentration(Glycerol 3-phosphate) 5e-05 to 0.0008 M, concentration(Palmitoylphosphate) 0.0002 M
  - forward direction
  - forward direction; inhibited by Palmitoyl-CoA

Reaction: Glycerol 3-phosphate + Palmitoylphosphate <-> Phosphate + 1-Palmitoylglycerol 3-phosphate (SABIO-RK)
MetaNetX Reaction: MNXR131499